Organism: Pseudomonas aeruginosa PAO1
Location: Outer Membrane
General function: transport
Specific function: porin activity

Protein: Anaerobically-induced outer membrane porin OprE precursor Porin E1 (oprE, PA0291)